MNXR109362: quinolin-2-ol,NADH:oxygen oxidoreductase (5,6-hydroxylating)

Reaction: NADH + quinolin-2-ol + H(+) + O2 = 5,6-dihydroquinoline-2,5,6-triol + NAD(+)
Mass and charge balanced.
Compounds:
- NADH (MNXM10; chebi:57945), C21H27N7O14P2, charge -2, SMILES NC(=O)C1=CN([C@@H]2O[C@H](COP(=O)([O-])OP(=O)([O-])OC[C@H]3O[C@@H](N4C=NC5=C4N=CN=C5N)[C@H](O)[C@@H]3O)[C@@H](O)[C@H]2O)C=CC1
- quinolin-2-ol (MNXM1442; chebi:16365), C9H7NO, charge 0, SMILES OC1=CC=C2C=CC=CC2=N1
- H(+) (MNXM1; mnx:PROTON), H, charge 1, SMILES [H+]
- O2 (MNXM735438; chebi:15379), O2, charge 0, SMILES O=O
- 5,6-dihydroquinoline-2,5,6-triol (MNXM4380; chebi:17244), C9H9NO3, charge 0, SMILES OC1=CC=C2C(=N1)C=CC(O)C2O
- NAD(+) (MNXM8; chebi:57540), C21H26N7O14P2, charge -1, SMILES NC(=O)C1=CC=C[N+]([C@@H]2O[C@H](COP(=O)([O-])OP(=O)([O-])OC[C@H]3O[C@@H](N4C=NC5=C4N=CN=C5N)[C@H](O)[C@@H]3O)[C@@H](O)[C@H]2O)=C1
EC numbers: 1.14.12.16 (2-hydroxyquinoline 5,6-dioxygenase)

The same reaction in each source database:
- KEGG R05157 (quinolin-2-ol,NADH:oxygen oxidoreductase (5,6-hydroxylating)): Quinolin-2-ol + Oxygen + NADH + H+ <=> 2,5,6-Trihydroxy-5,6-dihydroquinoline + NAD+
- MetaCyc 1.14.12.16-RXN: quinolin-2-ol + dioxygen + NADH + H+ => 2,5,6-trihydroxy-5,6-dihydroquinoline + NAD+
- Rhea 10976: quinolin-2-ol + NADH + O2 + H(+) = 5,6-dihydroquinoline-2,5,6-triol + NAD(+)
- ModelSEED rxn03497 (quinolin-2-ol, NADH:oxygen oxidoreductase (5,6-hydroxylating); 2-hydroxyquinoline 5,6-dioxygenase; 2-oxo-1,2-dihydroquinoline 5,6-dioxygenase; R05157; quinolin-2(1H)-one 5,6-dioxygenase; quinolin-2-ol 5,6-dioxygenase; quinolin-2-ol,NADH:oxygen oxidoreductase (5,6-hydroxylating)): NADH + O2 + H+ + 2-Quinolone = NAD + 2,5,6-Trihydroxy-5,6-dihydroquinoline
